NAMPT (Homo sapiens): relations recorded in PhosphoSitePlus

NAMPT has its phosphorylation controlled by PRKAA1 [PMID 27251275, 36196536].